# plcC (Phospholipase C C, P9WIB1), Mycobacterium tuberculosis H37Rv

Lipid metabolism enzyme curated in SwissLipids (SLP:000001397). Curated reactions: 2.

1. H2O + 1,2-diacyl-sn-glycero-3-phosphocholine => choline phosphate + H+ + 1,2-diacyl-sn-glycerol (RHEA:10605)
2. H2O + 1,2-dihexadecanoyl-sn-glycero-3-phosphocholine => choline phosphate + 1,2-dihexadecanoyl-sn-glycerol + H+ (RHEA:45305)